Pathway: UDP-N-acetyl-alpha-D-glucosamine biosynthesis
Organism: Wolbachia sp. subsp. Brugia malayi (strain TRS)

Class: Nucleotide-sugar biosynthesis

Sub-pathway: N-acetyl-alpha-D-glucosamine 1-phosphate from alpha-D-glucosamine 6-phosphate (route II)
Step 2 of 2: Bifunctional protein GlmU, gene glmU (Wbm0088), UniProt Q5GTJ4, EC 2.7.7.23, 2.3.1.157
  alpha-D-glucosamine 1-phosphate + acetyl-CoA = N-acetyl-alpha-D-glucosamine 1-phosphate + CoA + H(+) [RHEA:13725]
  N-acetyl-alpha-D-glucosamine 1-phosphate + UTP + H(+) = UDP-N-acetyl-alpha-D-glucosamine + diphosphate [RHEA:13509]
  Cofactors: Mg(2+)
  Location: Cytoplasm
  Evidence for the pathway: by sequence model

Sub-pathway: UDP-N-acetyl-alpha-D-glucosamine from N-acetyl-alpha-D-glucosamine 1-phosphate
Step 1 of 1: Bifunctional protein GlmU, gene glmU (Wbm0088), UniProt Q5GTJ4, EC 2.7.7.23, 2.3.1.157
  alpha-D-glucosamine 1-phosphate + acetyl-CoA = N-acetyl-alpha-D-glucosamine 1-phosphate + CoA + H(+) [RHEA:13725]
  N-acetyl-alpha-D-glucosamine 1-phosphate + UTP + H(+) = UDP-N-acetyl-alpha-D-glucosamine + diphosphate [RHEA:13509]
  Cofactors: Mg(2+)
  Location: Cytoplasm
  Evidence for the pathway: by sequence model
